OCRL, oculocerebrorenal syndrome of Lowe (Homo sapiens)
=======================================================

Lipid-related gene in the LIPID MAPS Proteome Database (LMP002091). Gene ID 4952. UniProt Q01968.

Synonyms: INPP5F; LOCR; NPHL2; OCRL-1; OCRL1
Alternate names: inositol polyphosphate 5-phosphatase OCRL-1; Lowe oculocerebrorenal syndrome protein; phosphatidylinositol polyphosphate 5-phosphatase
Map Location: Xq25
EC Number: 3.1.3.36
Summary: This gene encodes a phosphatase enzyme that is involved in actin polymerization and is found in the trans-Golgi network. Mutations in this gene cause oculocerebrorenal syndrome of Lowe and also Dent disease. [provided by RefSeq, Jul 2008]
Catalytic Activity: 1-phosphatidyl-1D-myo-inositol 4,5- bisphosphate + H(2)O = 1-phosphatidyl-1D-myo-inositol 4-phosphate + phosphate.
Disease: Dent disease 2 (DD2) [MIM
Disease: Lowe oculocerebrorenal syndrome (OCRL) [MIM
Function: Converts phosphatidylinositol 4,5-bisphosphate to phosphatidylinositol 4-phosphate. Also converts inositol 1,4,5- trisphosphate to inositol 1,4-bisphosphate and inositol 1,3,4,5- tetrakisphosphate to inositol 1,3,4-trisphosphate. May function in lysosomal membrane trafficking by regulating the specific pool of phosphatidylinositol 4,5-bisphosphate that is associated with lysosomes. Involved in primary cilia assembly.
Similarity: Belongs to the inositol 1,4,5-trisphosphate 5- phosphatase type II family.
Similarity: Contains 1 PH domain.
Similarity: Contains 1 Rho-GAP domain. {ECO
Subcellular Location: Cytoplasmic vesicle, phagosome membrane . Early endosome membrane. Membrane, clathrin-coated pit. Cell projection, cilium, photoreceptor outer segment. Cytoplasmic vesicle {ECO
Subunit: Interacts with APPL1, FAM109A/SES1 and FAM109B/SES2; APPL1-binding and FAM109A-binding are mutually exclusive. Interacts with clathrin heavy chain. Interacts with several Rab GTPases, at least RAB1B, RAB5A, RAB6A, RAB8A and RAB31; these interactions may play a dual role in targeting OCRL to the specific membranes and stimulating the phosphatase activity. Interaction with RAB8A modulates OCRL recruitment to cilia. {ECO
Tissue Specificity: Brain, skeletal muscle, heart, kidney, lung, placenta and fibroblasts. Expressed in the retina and the retinal pigment epithelium.
BioCyc pathways: 1D-myo-inositol hexakisphosphate biosynthesis II (mammalian)
Reactome pathways: Synthesis of IP2, IP, and Ins in the cytosol; Synthesis of IP3 and IP4 in the cytosol; Synthesis of PIPs at the Golgi membrane
GO function: inositol phosphate phosphatase activity (NAS); phosphatidylinositol-4,5-bisphosphate 5-phosphatase activity (TAS); Rac GTPase activator activity (IDA); Rac GTPase binding (IPI)
GO process: cilium assembly (IMP); inositol phosphate metabolic process (TAS); in utero embryonic development (IEA); lipid metabolic process (NAS); phosphatidylinositol biosynthetic process (TAS); phosphatidylinositol dephosphorylation (IEA); phospholipid metabolic process (TAS); positive regulation of Rac GTPase activity (IDA); regulation of Rac GTPase activity (IDA); regulation of small GTPase mediated signal transduction (TAS); small GTPase mediated signal transduction (TAS); small molecule metabolic process (TAS)
GO component: clathrin-coated vesicle (IDA); coated pit (IEA); cytoplasm (IDA); cytosol (TAS); early endosome (IDA); extracellular vesicular exosome (IDA); Golgi-associated vesicle (TAS); Golgi stack (TAS); nucleus (IDA); photoreceptor outer segment (IDA); plasma membrane (IDA); trans-Golgi network (IDA)
Domains: Endonuclease/exonuclease/phosphatase; Inositol polyphosphate-related phosphatase; Rho GTPase activation protein; Rho GTPase-activating protein domain